Pikfyve, phosphoinositide kinase, FYVE finger containing (Mus musculus)

Lipid-related gene in the LIPID MAPS Proteome Database (LMP000993). Gene ID 18711. UniProt Q9Z1T6.

Synonyms: 5230400C17Rik; Pip5k; Pip5k3; Pipk5k3; PipkIII; p235
Map Location: 1 C2 1
Similarity: Contains PIPK domain.
GO function: ATP binding (IEA); metal ion binding (IEA); phosphatidylinositol phosphate kinase activity (IEA)
GO process: cellular protein metabolic process (IEA); intracellular signal transduction (IEA); myelin assembly (IGI)
GO component: cell-cell junction (IDA); cytoplasmic vesicle (IDA); cytosol (IDA); perinuclear region of cytoplasm (IDA)
Domains: Chaperonin Cpn60/TCP-1; DEP domain; FYVE zinc finger; GroEL-like apical domain; Phosphatidylinositol-4-phosphate 5-kinase, C-terminal; Phosphatidylinositol-4-phosphate 5-kinase, N-terminal domain; Phosphatidylinositol-4-phosphate 5-kinase, core; Phosphatidylinositol-4-phosphate 5-kinase, core, subgroup; TCP-1-like chaperonin intermediate domain; Winged helix-turn-helix DNA-binding domain; Zinc finger, FYVE-related; Zinc finger, FYVE/PHD-type; Zinc finger, RING/FYVE/PHD-type